Pja2 (MGI:MGI:2159342)
GO-CAM causal activity model. Organism: Mus musculus.

Annotated activities:
- Pja2 has protein binding [physical interaction: PMID 11959851]